Tetrahydrofolate interconversion in Psychrobacter arcticus (strain DSM 17307 / VKM B-2377 / 273-4)

Class: One-carbon metabolism

Member: Bifunctional protein FolD, gene folD (Psyc_0673), UniProt Q4FTX6, EC 1.5.1.5, 3.5.4.9
  (6R)-5,10-methylene-5,6,7,8-tetrahydrofolate + NADP(+) = (6R)-5,10-methenyltetrahydrofolate + NADPH [RHEA:22812]
  (6R)-5,10-methenyltetrahydrofolate + H2O = (6R)-10-formyltetrahydrofolate + H(+) [RHEA:23700]
  Function: Catalyzes the oxidation of 5,10-methylenetetrahydrofolate to 5,10-methenyltetrahydrofolate and then the hydrolysis of 5,10-methenyltetrahydrofolate to 10-formyltetrahydrofolate.
  Evidence for the pathway: by sequence model
Member: Serine hydroxymethyltransferase, gene glyA (Psyc_0290), UniProt Q4FUZ8, EC 2.1.2.1
  (6R)-5,10-methylene-5,6,7,8-tetrahydrofolate + glycine + H2O = (6S)-5,6,7,8-tetrahydrofolate + L-serine [RHEA:15481]
  Cofactors: pyridoxal 5'-phosphate
  Location: Cytoplasm
  Function: Catalyzes the reversible interconversion of serine and glycine with tetrahydrofolate (THF) serving as the one-carbon carrier. This reaction serves as the major source of one-carbon groups required for the biosynthesis of purines, thymidylate, methionine, and other important biomolecules. Also exhibits THF-independent aldolase activity toward beta-hydroxyamino acids, producing glycine and aldehydes, via a retro-aldol mechanism.
  Evidence for the pathway: by sequence model
